Isopentenyl diphosphate biosynthesis via DXP pathway in Petrotoga mobilis (strain DSM 10674 / SJ95)

Class: Isoprenoid biosynthesis

Sub-pathway: isopentenyl diphosphate from 1-deoxy-D-xylulose 5-phosphate
Step 2 of 6: 2-C-methyl-D-erythritol 4-phosphate cytidylyltransferase, gene ispD (Pmob_1218), UniProt A9BHR2, EC 2.7.7.60
  2-C-methyl-D-erythritol 4-phosphate + CTP + H(+) = 4-CDP-2-C-methyl-D-erythritol + diphosphate [RHEA:13429]
  Function: Catalyzes the formation of 4-diphosphocytidyl-2-C-methyl-D-erythritol from CTP and 2-C-methyl-D-erythritol 4-phosphate (MEP).
  Evidence for the pathway: by sequence model
Step 3 of 6: 4-diphosphocytidyl-2-C-methyl-D-erythritol kinase, gene ispE (Pmob_0160), UniProt A9BFC2, EC 2.7.1.148
  4-CDP-2-C-methyl-D-erythritol + ATP = 4-CDP-2-C-methyl-D-erythritol 2-phosphate + ADP + H(+) [RHEA:18437]
  Function: Catalyzes the phosphorylation of the position 2 hydroxy group of 4-diphosphocytidyl-2C-methyl-D-erythritol.
  Evidence for the pathway: by sequence model
Step 4 of 6: 2-C-methyl-D-erythritol 2,4-cyclodiphosphate synthase, gene ispF (Pmob_1172), UniProt A9BHL8, EC 4.6.1.12
  4-CDP-2-C-methyl-D-erythritol 2-phosphate = 2-C-methyl-D-erythritol 2,4-cyclic diphosphate + CMP [RHEA:23864]
  Cofactors: a divalent metal cation
  Evidence for the pathway: by sequence model
Step 6 of 6: 4-hydroxy-3-methylbut-2-enyl diphosphate reductase, gene ispH (Pmob_1619), UniProt A9BGS3, EC 1.17.7.4
  isopentenyl diphosphate + 2 oxidized [2Fe-2S]-[ferredoxin] + H2O = (2E)-4-hydroxy-3-methylbut-2-enyl diphosphate + 2 reduced [2Fe-2S]-[ferredoxin] + 2 H(+) [RHEA:24488]
  dimethylallyl diphosphate + 2 oxidized [2Fe-2S]-[ferredoxin] + H2O = (2E)-4-hydroxy-3-methylbut-2-enyl diphosphate + 2 reduced [2Fe-2S]-[ferredoxin] + 2 H(+) [RHEA:24825]
  Cofactors: [4Fe-4S] cluster
  Function: Catalyzes the conversion of 1-hydroxy-2-methyl-2-(E)-butenyl 4-diphosphate (HMBPP) into a mixture of isopentenyl diphosphate (IPP) and dimethylallyl diphosphate (DMAPP). Acts in the terminal step of the DOXP/MEP pathway for isoprenoid precursor biosynthesis.
  Evidence for the pathway: by sequence model
